ADRA1D (Homo sapiens): relations recorded in Comparative Toxicogenomics Database
Pathway Commons computed the links between genes from records about chemicals. Many just mean that two genes share a chemical or a treatment in the cited papers.

ADRA1D changes the state of ALG2 [PMID 18997320, 20030735]; ALOX5 [PMID 7577949, 20030735]; ALPP [PMID 16815919, 20030735]; ANXA5 [PMID 11578147, 16076491, 20030735]; AOC1 [PMID 12072962, 20030735]; BID [PMID 19284563, 20030735]; CALM1 [PMID 15381065, 15628869, 20030735]; CAPN1 [PMID 20030735, 31398423]; CASR [PMID 20030735]; CDK5R1 [PMID 18242949, 20030735]; CP [PMID 17242517, 20030735]; F8 [PMID 11513607, 20030735]; GABBR1 [PMID 15627515, 20030735]; GABBR2 [PMID 15627515, 20030735]; GAST [PMID 9277405, 20030735]; IL1B [PMID 20030735, 21320518]; IL2 [PMID 20030735, 21320518]; ITGB1BP2 [PMID 20030735, 23184943]; ITIH1 [PMID 16768462, 20030735]; ITIH2 [PMID 16768462, 20030735]; ITPR1 [PMID 9570190, 33408296]; MAPK1 [PMID 15306222]; MAPK3 [PMID 15306222]; MARCO [PMID 18836211, 20030735]; MGP [PMID 18369157, 20030735].
ADRA1D changes the state of MMP2 [PMID 20030735, 22314268]; MMP9 [PMID 20030735, 22314268]; OCLN [PMID 11054866, 20030735]; PCDH19 [PMID 18469813, 20030735]; PRL [PMID 6197504, 20030735]; PRLR [PMID 6197504, 20030735]; PTK2 [PMID 10640419, 11054866, 20030735, 29803841]; RYR1 [PMID 15381065, 15628869, 20030735]; S100A13 [PMID 16766622, 20030735]; S100A2 [PMID 17239974, 20030735]; S100A8 [PMID 17050004, 20030735]; S100A9 [PMID 17050004, 20030735]; SOD1 [PMID 20030735]; SUGT1 [PMID 20030735, 23184943]; TJP1 [PMID 11054866, 20030735]; TNFAIP6 [PMID 16768462, 20030735]; TNNC1 [PMID 18212018, 20030735]; UMOD [PMID 20030735, 35263610]; WNT5A [PMID 20030735, 24658506].
ADRA1D controls production of 1D-myo-inositol 1,4,5-trisphosphate [PMID 9570190]; Ca ++ [PMID 20030735].
ADRA1D has its state changed by CALY [PMID 8183249, 20030735, 30753204]; CHRNA7 [PMID 8183249, 17498763, 20030735]; NPPB [PMID 8183249, 15493479, 16333235, 20030735, 20339970]; SLC22A3 [PMID 8183249, 20030735, 20858707]; SLC29A4 [PMID 8183249, 20030735, 20858707]; VDR [PMID 8183249, 15493479, 20030735, 27450565].
ADRA1D is affected by (R)-adrenaline [PMID 15306222, 20030735]; (R)-noradrenaline [PMID 20030735]; 17beta-estradiol [PMID 15849065]; 2,3,7,8-tetrachlorodibenzodioxine [PMID 20106945, 21632981]; 5-aza-2'-deoxycytidine [PMID 17384146]; Aflatoxin B2 alpha [PMID 30157460]; Licochalcone B [PMID 33647349]; N(alpha)-methyl-L-tryptophan [PMID 31054353]; S-(1,2-dichlorovinyl)-L-cysteine [PMID 35811015]; Verapamil [PMID 9570190]; Xylometazoline [PMID 20030735]; alfuzosin; aristolochic acid A [PMID 33212167]; benzo[a]pyrene [PMID 27901495, 30157460]; bisphenol A [PMID 31601247]; butanal [PMID 26079696]; cadmium atom [PMID 31082426]; carvedilol [PMID 15306222]; cisplatin [PMID 27392435]; dexamethasone [PMID 10229127]; doxazosin [PMID 1328250, 7746284, 8396931]; fulvestrant [PMID 31601247]; ketanserin [PMID 11937776]; lipopolysaccharide [PMID 35811015]; methoxamine.
ADRA1D is affected by oxymetazoline [PMID 20030735]; phentolamine [PMID 15306222]; phenylephrine [PMID 15306222, 19376108]; prazosin; quinidine [PMID 9570190]; sarpogrelate [PMID 11937776]; sodium arsenite [PMID 34032870]; terazosin; terbutaline [PMID 10229127]; triclosan [PMID 30510588]; urethane [PMID 28818685]; valproic acid [PMID 29154799].
ADRA1D is in a complex with ADRA1A; ADRA1B.